GPRASP2-HTR7 complex
Homo sapiens, CORUM

GPCR-associated sorting proteins (GASPs) play an important role in the post-endocytic sorting of GPCRs. They mediate the degradation or recycling pathway, and regulate cell signaling transduction and other biological processes (PMID: 32952108).

Functions: G protein-coupled receptor signaling pathway; serotonin receptor signaling pathway
Cell line: SHSY-5Y cells
Purification: gst pull down
Reference: PMID 15086532

Subunits (2):
- GPRASP2 (G protein-coupled receptor associated sorting protein 2): G-protein coupled receptor-associated sorting protein 2
- HTR7 (5-hydroxytryptamine receptor 7): 5-hydroxytryptamine receptor 7
